Reaction: a 2-lysophosphatidylcholine + H2O = sn-glycerol 3-phosphocholine + a carboxylate
Not balanced or not checked.
Compounds:
- a 2-lysophosphatidylcholine (MNXM1108004; metacycM:2-Lysophosphatidylcholines), C9H19NO7P*, charge 0, SMILES [*]C(=O)OC[C@@H](O)COP(=O)([O-])OCC[N+](C)(C)C
- H2O (WATER; mnx:WATER), H2O, charge 0, SMILES [H]O[H]
- sn-glycerol 3-phosphocholine (MNXM1369256; chebi:16870), C8H20NO6P, charge 0, SMILES C[N+](C)(C)CCOP(=O)([O-])OC[C@H](O)CO
- a carboxylate (MNXM739617; metacycM:Carboxylates), CO2*, charge -1, SMILES [*]C(=O)[O-]

The same reaction in each source database:
- MetaCyc: a 2-lysophosphatidylcholine + H2O => a carboxylate + sn-glycero-3-phosphocholine + H+

Names: lysophospholipase
EC numbers: 3.1.1.5 (lysophospholipase)
Source identifiers: MetaCyc LYSOPHOSPHOLIPASE-RXN
MetaNetX MNXR147787
